Reaction: H2O + Cholesteryl oleate <-> Cholesterol + Oleate (SABIO-RK)

Homo sapiens: carboxylesterase (EC 3.1.1.1). Source: Kinetic properties of human pancreatic carboxylesterase (PMID 6689130).
  Cholesteryl oleate + H2O => Oleate + Cholesterol; tissue pancreatic juice; activated by Taurocholate; pH 7.5, 25 °C; concentration(Taurocholate) 0.02 M, Km(Cholesteryl oleate) 0.0013 M
Homo sapiens: sterol esterase (EC 3.1.1.13).
  Cholesteryl oleate + H2O => Cholesterol + Oleate; rate law Michaelis-Menten; pH 5, 37 °C; concentration(unknown compound) 0.000136 mg/ml, concentration(Cholesteryl oleate) 0 to 0.001 M, Vmax 7.317e-05 mol s^-1 g^-1, Km(Cholesteryl oleate) 0.000142 M
Homo sapiens: triacylglycerol lipase (EC 3.1.1.3), CEL (P19835). Source: Kinetic properties of human pancreatic carboxylesterase (PMID 6689130).
  Cholesteryl oleate + H2O => Cholesterol + Oleate; tissue milk; activated by Taurocholate; pH 8.5, 37 °C; Km(Cholesteryl oleate) 0.002 M, concentration(Taurocholate) 0.02 M